Category: CD molecules
Organism: Homo sapiens
Source: scConnect, family

Members (44):
- BSG, CD14, CD19, CD1D, CD2, CD22, CD247, CD276, CD28, CD300A, CD33, CD36, CD37, CD38, CD3E, CD4, CD47, CD52, CD6, CD74, CD79B, CD80, CD86, CEACAM5, CTLA4, ENG, FCAR, FCGR3A, HAVCR2, ICOS, KIR3DL2, KLRC1, LAG3, LAIR1, LILRA4, LILRB1, MS4A1, NCAM1, NCR3, PDCD1, SELP, SEMA4D, SIRPA, SLAMF7